Reaction: cob(I)alamin-[alkylcobalamin reductase] (MNXM1090950) + S-methyl glutathione (MNXM81311) = apo-[alkylcobalamin reductase] (MNXM1090951) + glutathione (MNXM490899) + Methylcobalamin (MNXM727391)
Not balanced or not checked.
Compounds:
- cob(I)alamin-[alkylcobalamin reductase] (MNXM1090950; rheaG:14730)
- S-methyl glutathione (MNXM81311; chebi:141467), C11H18N3O6S, charge -1, SMILES CSC[C@H](NC(=O)CC[C@H]([NH3+])C(=O)[O-])C(=O)NCC(=O)[O-]
- apo-[alkylcobalamin reductase] (MNXM1090951; rheaG:14731)
- glutathione (MNXM490899; chebi:57925), C10H16N3O6S, charge -1, SMILES [NH3+][C@@H](CCC(=O)N[C@@H](CS)C(=O)NCC(=O)[O-])C(=O)[O-]
- Methylcobalamin (MNXM727391; seedM:cpd12878), C63H90CoN13O14P, charge -1, SMILES CC1=C(C)C=C2C(=C1)N1C=[N+]2[C@H]2O[C@H](CO)[C@@H](OP(=O)([O-])O[C@H](C)CNC(=O)CC[C@@]3(C)C4=C(C)C5=[N+]6C(=CC7=C(CCC(N)=O)[C@](C)(CC(N)=O)C8=C(C)C9=[N+]%10[C@@](C)([C@@H]([C@@H]3CC(N)=O)N4[Co-3]16%10(C)N78)[C@@](C)(CC(N)=O)[C@@H]9CCC(N)=O)C(C)(C)[C@@H]5CCC(N)=O)[C@H]2O

The same reaction in each source database:
- Rhea: apo-[alkylcobalamin reductase] + methylcob(III)alamin + glutathione = S-methyl glutathione + cob(I)alamin-[alkylcobalamin reductase] + H(+)

Names: alkylcobalamin dealkylase
EC numbers: 2.5.1.151 (alkylcobalamin dealkylase)
Source identifiers: Rhea 63132
MetaNetX MNXR171941
